EC 5.3.2.2: oxaloacetate tautomerase

Reaction catalysed:
- oxaloacetate = enol-oxaloacetate
Other names: oxalacetic keto--enol isomerase; oxaloacetate keto--enol tautomerase
Class: Isomerases (EC 5.-.-.-) > Intramolecular oxidoreductases (EC 5.3.-.-) > Interconverting keto- and enol-groups (EC 5.3.2.-)
Rhea reactions: oxaloacetate = enol-oxaloacetate (RHEA:16021)
Cofactors recorded on its proteins: Mg(2+) (20), Mn(2+) (20), [4Fe-4S] cluster (4), a divalent metal cation (1)
Pathways recorded on its proteins:
- Carbohydrate metabolism; tricarboxylic acid cycle; (S)-malate from fumarate (4)

Swiss-Prot proteins (25 in 16 organisms):
- Arabidopsis thaliana (Mouse-ear cress): FAHD1 (Q93ZE5), FAHD2 (Q9LUR3)
- Bacillus subtilis (strain 168): yisK (O06724)
- Bos taurus (Bovine): FAHD2A (F1MLX0), FAHD2B (Q2KIB0), FAHD1 (Q2HJ98)
- Caenorhabditis elegans: fahd-1 (P34673)
- Escherichia coli (strain K12): fumA (P0AC33), ycgM (P76004)
- Escherichia coli O157:H7: fumA (Q8X4P8)
- Escherichia coli O6:H1 (strain CFT073 / ATCC 700928 / UPEC): fumA (P0AC34)
- Homo sapiens (Human): FAHD2A (Q96GK7), FAHD2B (Q6P2I3), FAHD1 (Q6P587)
- Mus musculus (Mouse): Fahd2a (Q3TC72), Fahd1 (Q8R0F8)
- Oryza sativa subsp. japonica (Rice): FAHD1 (A3AJ77), FAHD2 (Q10B63)
- Pongo abelii (Sumatran orangutan) (Pongo pygmaeus abelii): FAHD1 (Q5RDW0)
- Rattus norvegicus (Rat): Fahd2a (B2RYW9), Fahd1 (Q6AYQ8)
- Saccharomyces cerevisiae (strain ATCC 204508 / S288c) (Baker's yeast): FMP41 (P53889)
- Salmonella typhimurium (strain LT2 / SGSC1412 / ATCC 700720): fumA (P40720)
- Schizosaccharomyces pombe (strain 972 / ATCC 24843) (Fission yeast): oaa1 (Q9P7L4)
- Xenopus laevis (African clawed frog): fahd2 (Q6GLT8)
